Gene cluster studied by experiment.
Organism: Acinetobacter baumannii MAR-24
Genome: MT152376.1, 1-25441
Loci: 
Evidence: NMR, Smith degradation
PMID: 34073255

Genes in order:

wzc, 1-2196 (-): transporter, TC 8.A.3.3.2
wzb, 2218-2646 (-)
wza, 2648-3829 (-): transporter, TC 1.B.18.3.1
gna, 3953-5230 (+)
rmlB, 5253-6329 (+)
rmlD, 6346-7251 (+)
rmlA, 7251-8144 (+)
rmlC, 8202-8756 (+)
gtr183, 9175-9873 (+)
wzx, 9908-11425 (+)
wzy, 11504-12556 (+)
gtr27, 12553-13635 (+): CAZyme,  GT4 + GT4
gtr60, 13614-14414 (+): CAZyme,  GT2 + GT2
atr8, 14411-15007 (+)
tle, 15000-16136 (+)
gtr29, 16137-17177 (+)
itrA3, 17470-18084 (+): transporter, TC 9.B.18.1.2
galU, 18108-18983 (+)
ugd, 19099-20361 (+)
gpi, 20358-22028 (+)
pgt1, 22203-24044 (+)
pgm, 24071-25441 (-)

Together, these records describe capsule polysaccharide biosynthesis locus of Acinetobacter baumannii MAR-24 (PUL0661).